ANP32A: pathway-derived functional interactions
Reactome functional interaction network. Organism: Homo sapiens.

ANP32A is acted on by [activation] GZMA.
ANP32A is functionally linked, without direction, to [same complex, shared input] ELAVL1, ESR1, NUP214, SET, TNFSF13, XPO1.
ANP32A is functionally linked, without direction, to [same complex] APE1, HMGB2, NME2.